AFF4 (Homo sapiens): relations recorded in PhosphoSitePlus

AFF4 has its phosphorylation controlled by CDK9 [PMID 17081983, 18669648, 19651622, 37063434].